Protein lipoylation via endogenous pathway in Chlorobaculum parvum (strain DSM 263 / NCIMB 8327) (Chlorobium vibrioforme subsp. thiosulfatophilum)

Class: Protein modification

Sub-pathway: protein N(6)-(lipoyl)lysine from octanoyl-[acyl-carrier-protein]
Step 2 of 2: Lipoyl synthase, gene lipA (Cpar_1044), UniProt B3QNE9, EC 2.8.1.8
  [[Fe-S] cluster scaffold protein carrying a second [4Fe-4S](2+) cluster] + N(6)-octanoyl-L-lysyl-[protein] + 2 oxidized [2Fe-2S]-[ferredoxin] + 2 S-adenosyl-L-methionine + 4 H(+) = [[Fe-S] cluster scaffold protein] + N(6)-[(R)-dihydrolipoyl]-L-lysyl-[protein] + 4 Fe(3+) + 2 hydrogen sulfide + 2 5'-deoxyadenosine + 2 L-methionine + 2 reduced [2Fe-2S]-[ferredoxin] [RHEA:16585]
  Cofactors: [4Fe-4S] cluster
  Location: Cytoplasm
  Function: Catalyzes the radical-mediated insertion of two sulfur atoms into the C-6 and C-8 positions of the octanoyl moiety bound to the lipoyl domains of lipoate-dependent enzymes, thereby converting the octanoylated domains into lipoylated derivatives.
  Evidence for the pathway: by sequence model
